B3GALT6
Organism: Homo sapiens
Identifier: Q96L58
Protein name: Beta-1,3-galactosyltransferase 6

Regulation collected from pathway and interaction resources:
ESR2 (Estrogen receptor beta) regulates transcription of B3GALT6 [PAZAR; PMID 21235772]
SMARCA4 (SWI/SNF-related matrix-associated actin-dependent regulator of chromatin subfamily A member 4) regulates transcription of B3GALT6 [PAZAR; PMID 19505939]

Intercellular roles and location: intracellular, transmembrane